MNXR145492: 3-oxoacyl-[acyl-carrier-protein] synthase

Reaction: CO2 (MNXM13) + an acetyl-[acp] (MNXM727675) = H(+) (MNXM1) + a malonyl-[acp] (MNXM731939)
Mass and charge balanced.
Compounds:
- CO2 (MNXM13; chebi:16526), CO2, charge 0, SMILES O=C=O
- an acetyl-[acp] (MNXM727675; metacycM:ACETYL-ACP), C16H27N3O9PS*2, charge -1, SMILES [*]N[C@@H](COP(=O)([O-])OCC(C)(C)[C@@H](O)C(=O)NCCC(=O)NCCSC(C)=O)C([*])=O
- H(+) (MNXM1; mnx:PROTON), H, charge 1, SMILES [H+]
- a malonyl-[acp] (MNXM731939; metacycM:MALONYL-ACP), C17H26N3O11PS*2, charge -2, SMILES [*]N[C@@H](COP(=O)([O-])OCC(C)(C)[C@@H](O)C(=O)NCCC(=O)NCCSC(=O)CC(=O)[O-])C([*])=O
EC numbers: 4.1.1.aj

The same reaction in each source database:
- MetaCyc MALONYL-ACPDECARBOX-RXN (3-oxoacyl-[acyl-carrier-protein] synthase): a malonyl-[acp] + H+ => an acetyl-[acp] + CO2
